A drug

## Properties
  Formula: C35H36ClNO3S
  Exact mass: 585.2104
  Mol weight: 586.18

## Efficacy
  Antiallergic, Antiasthmatic, Leukotriene receptor antagonist

## Targets
  CYSLTR1

## Pathways of the targets
  Calcium signaling pathway (hsa04020)
  Neuroactive ligand-receptor interaction (hsa04080)

## Metabolism
  Enzyme: CYP2C8, CYP2C9, CYP3A4

## Class
  Anti-allergic agent
  DG01541  Cysteinyl leukotriene receptor antagonist
  Metabolizing enzyme substrate
  DG02918  CYP2C8 substrate
  DG01642  CYP2C9 substrate
  DG01633  CYP3A/CYP3A4 substrate
  DG02913  CYP3A4 substrate

This drug is Montelukast (INN).
KEGG drug D08229
Also called: Brondilat (TN)

## Classification
  Anatomical Therapeutic Chemical (ATC) classification > R RESPIRATORY SYSTEM > R03 DRUGS FOR OBSTRUCTIVE AIRWAY DISEASES > R03D OTHER SYSTEMIC DRUGS FOR OBSTRUCTIVE AIRWAY DISEASES > R03DC Leukotriene receptor antagonists > R03DC03 Montelukast
  Drug groups > Anti-allergic agent > DG01541  Cysteinyl leukotriene receptor antagonist > DG01066  Montelukast
  Drug groups > Metabolizing enzyme substrate > DG02918  CYP2C8 substrate > DG01066  Montelukast
  Drug groups > Metabolizing enzyme substrate > DG01642  CYP2C9 substrate > DG01066  Montelukast
  Drug groups > Metabolizing enzyme substrate > DG01633  CYP3A/CYP3A4 substrate > DG02913  CYP3A4 substrate > DG01066  Montelukast
  Target-based classification of drugs > G Protein-coupled receptors > Rhodopsin family > Cysteinyl leukotriene > CYSLTR1
  Drug metabolizing enzymes and transporters [br08309.html] > Drug metabolizing enzymes

## Comment
  Same as: C07482
  ATC code: R03DC03
  Chemical structure group: DG01066
  Product (DG01066): D00529<JP/US>

## Cross-references
  CAS: 158966-92-8
  PubChem: 96024917
  ChEBI: 50730
  PDB-CCD: MTK[PDBj]
  LigandBox: D08229
  J-GLOBAL: J870.100H
